An enzyme

## Reaction
* (R)-2-hydroxyglutarate + NAD+ = 2-oxoglutarate + NADH + H+

## Reactions in KEGG
* (R)-2-Hydroxyglutarate + NAD+ <=> 2-Oxoglutarate + NADH + H+ (R11337)

## Substrates
* (R)-2-hydroxyglutarate; NAD+

## Products
* 2-oxoglutarate; NADH; H+

Name of this enzyme: 2-oxoglutarate reductase
EC 1.1.1.399
Class: Oxidoreductases > Acting on the CH-OH group of donors > With NAD+ or NADP+ as acceptor
Systematic name: (R)-2-hydroxyglutarate:NAD+ 2-oxidireductase
Also called: serA (gene name)

## Comment
* The enzyme catalyses a reversible reaction. The enzyme from the bacterium Peptoniphilus asaccharolyticus is specific for (R)-2-hydroxyglutarate [1,2]. The SerA enzyme from the bacterium Escherichia coli can also accept (S)-2-hydroxyglutarate with a much higher Km, and also catalyses the activity of EC 1.1.1.95, phosphoglycerate dehydrogenase [3].

## Orthologs
* D-3-phosphoglycerate dehydrogenase / 2-oxoglutarate reductase (serA, PHGDH, K00058): human PHGDH; budding yeast SER3, SER33; Arabidopsis PGDH, AT3G19480, EDA9; E. coli serA
* 2-oxoglutarate reductase (hgdH, K25634)

## History
* EC 1.1.1.399 created 2016

## References
* Lerud RF and Whiteley HR. Purification and properties of alpha-ketoglutarate reductase from Micrococcus aerogenes. J Bacteriol 106:571-7 (1971) PMID:4396793
* Johnson WM and Westlake DW. Purification and characterization of glutamic acid dehydrogenase and -ketoglutaric acid reductase from Peptococcus aerogenes. Can J Microbiol 18:881-92 (1972) PMID:4338318
* Zhao G and Winkler ME. A novel alpha-ketoglutarate reductase activity of the serA-encoded 3-phosphoglycerate dehydrogenase of Escherichia coli K-12 and its possible implications for human 2-hydroxyglutaric aciduria. J Bacteriol 178:232-9 (1996) PMID:8550422
